# MASP2 mutation
KEGG variant 10747v1, Homo sapiens
Type: Loss of function
Gene: MASP2  MBL associated serine protease 2

Variations
  mutations; OmimVar: 605102

Networks
  Complement cascade (nt06513)

Diseases
  Mannose-binding lectin pathway component defects (H00105)

References
  Stengaard-Pedersen K et al. Inherited deficiency of mannan-binding lectin-associated serine protease 2. N Engl J Med 349:554-60 (2003) PMID:12904520
